Curated chemical-gene interactions, Comparative Toxicogenomics Database (part 28 of 72)
Organism: Homo sapiens

- [[Gasoline co-treated with 1-Butanol] results in increased abundance of [the compound co-treated with Polycyclic Aromatic Hydrocarbons]] which results in increased expression of IGF1R mRNA (PMID 29432896)
- [Air Pollutants results in increased abundance of the compound] which affects the methylation of IGF2 gene (PMID 33287817)
- [Air Pollutants results in increased abundance of the compound] which affects the methylation of IGF2BP1 gene (PMID 35999615)
- [Air Pollutants results in increased abundance of the compound] which results in increased expression of IGFALS mRNA (PMID 37586242)
- [Air Pollutants results in increased abundance of the compound] which results in decreased expression of IGFBP2 mRNA (PMID 38156290)
- [Air Pollutants results in increased abundance of the compound analog] which results in decreased expression of IGFBP3 mRNA (PMID 38156290)
- [Air Pollutants results in increased abundance of the compound] which results in decreased expression of IGFBP3 mRNA (PMID 36685853, 37586242, 38156290)
- [Vehicle Emissions results in increased abundance of the compound] which affects the expression of IGFBP3 mRNA (PMID 36877189)
- [Air Pollutants results in increased abundance of the compound] which results in decreased expression of IGFBP4 mRNA (PMID 38156290)
- [Air Pollutants results in increased abundance of the compound analog] which results in decreased expression of IGFBP6 mRNA (PMID 38156290)
- [Air Pollutants results in increased abundance of the compound] which results in decreased expression of IGFBP6 mRNA (PMID 37586242, 38156290)
- [[Gasoline co-treated with 1-Butanol] results in increased abundance of [the compound co-treated with Polycyclic Aromatic Hydrocarbons]] which results in increased expression of IGFBP7 mRNA (PMID 29432896)
- [[Gasoline co-treated with Ethanol] results in increased abundance of [the compound co-treated with Polycyclic Aromatic Hydrocarbons]] which results in increased expression of IGFBP7 mRNA (PMID 29432896)
- [Gasoline results in increased abundance of [the compound co-treated with Polycyclic Aromatic Hydrocarbons]] which results in increased expression of IGFBP7 mRNA (PMID 29432896)
- [Air Pollutants results in increased abundance of the compound analog] which results in decreased expression of IGFL1 mRNA (PMID 38156290)
- [Air Pollutants results in increased abundance of the compound] which results in decreased expression of IGFL1 mRNA (PMID 38156290)
- [Air Pollutants results in increased abundance of the compound analog] which results in decreased expression of IGFL2-AS1 mRNA (PMID 38156290)
- [Air Pollutants results in increased abundance of the compound] which results in decreased expression of IGFL2-AS1 mRNA (PMID 38156290)
- 2-methyl-2H-pyrazole-3-carboxylic acid (2-methyl-4-o-tolylazophenyl)amide inhibits the reaction [the compound results in decreased expression of IGFL3 mRNA] (PMID 28655636)
- [[Gasoline co-treated with Ethanol] results in increased abundance of [the compound co-treated with Polycyclic Aromatic Hydrocarbons]] which results in increased expression of IGHV1OR21-1 mRNA (PMID 29432896)
- [Air Pollutants results in increased abundance of the compound] which results in increased expression of IGK mRNA (PMID 37586242)
- [Air Pollutants results in increased abundance of the compound] which results in decreased expression of IGKC mRNA (PMID 38200189)
- [Air Pollutants results in increased abundance of the compound] which results in decreased expression of IGLC2 mRNA (PMID 38200189)
- [Air Pollutants results in increased abundance of the compound] which results in decreased expression of IGLC3 mRNA (PMID 38200189)
- [Air Pollutants results in increased abundance of the compound] which results in increased expression of IGLL1 mRNA (PMID 37586242)
- [Air Pollutants results in increased abundance of the compound] which results in increased expression of IGLL3P mRNA (PMID 37586242)
- [Air Pollutants results in increased abundance of the compound] which results in increased expression of IGLON5 mRNA (PMID 37586242)
- [Gasoline results in increased abundance of [the compound co-treated with Polycyclic Aromatic Hydrocarbons]] which results in increased expression of IGSF3 mRNA (PMID 29432896)
- [Air Pollutants results in increased abundance of the compound] which results in increased expression of IGSF8 mRNA (PMID 37586242)
- [Vehicle Emissions results in increased abundance of the compound] which results in decreased expression of IGSF8 mRNA (PMID 36877189)
- [Vehicle Emissions results in increased abundance of the compound] which results in decreased expression of IGSF9 mRNA (PMID 36877189)
- [Air Pollutants results in increased abundance of the compound] which results in decreased expression of IKBIP mRNA (PMID 37586242)
- [[Gasoline co-treated with 1-Butanol] results in increased abundance of [the compound co-treated with Polycyclic Aromatic Hydrocarbons]] which results in decreased expression of IKBIP mRNA (PMID 29432896)
- [Air Pollutants results in increased abundance of [Carbon co-treated with the compound]] which results in increased expression of IKBKB mRNA (PMID 31268311)
- [Air Pollutants results in increased abundance of [the compound co-treated with Carbon co-treated with Sulfur Dioxide co-treated with Nitrogen Oxides]] which results in increased expression of IKBKB mRNA (PMID 31268311)
- [Vehicle Emissions results in increased abundance of the compound] which results in increased expression of IKBKB mRNA (PMID 36877189)
- [Air Pollutants results in increased abundance of the compound] which results in decreased expression of IKBKE mRNA (PMID 38156290)
- [Vehicle Emissions results in increased abundance of the compound] which results in increased expression of IKBKE mRNA (PMID 36877189)
- [Air Pollutants results in increased abundance of the compound analog] which results in decreased expression of IKZF2 mRNA (PMID 38156290)
- [Air Pollutants results in increased abundance of the compound] which results in decreased expression of IKZF2 mRNA (PMID 38156290)
- [Air Pollutants results in increased abundance of the compound] which results in increased expression of IKZF2 mRNA (PMID 37586242)
- [Vehicle Emissions results in increased abundance of the compound] which results in decreased expression of IKZF2 mRNA (PMID 38156290)
- [Air Pollutants results in increased abundance of the compound] which results in increased expression of IKZF3 mRNA (PMID 37586242)
- Acetylcysteine inhibits the reaction [the compound results in increased secretion of IL10 protein] (PMID 32620109)
- [Air Pollutants results in increased abundance of the compound] which affects the methylation of IL10 gene (PMID 33603036)
- [Air Pollutants results in increased abundance of the compound] which results in increased methylation of IL10 gene (PMID 35287715)
- [[Gasoline co-treated with 1-Butanol] results in increased abundance of [the compound co-treated with Polycyclic Aromatic Hydrocarbons]] which results in decreased expression of IL10 mRNA (PMID 29432896)
- [Lipopolysaccharides co-treated with the compound] results in decreased expression of IL10 protein (PMID 22345648)
- [the compound co-treated with Amb a I protein, Ambrosia artemisiifolia] results in increased expression of IL10 mRNA (PMID 9036991)
- [the compound co-treated with Lipopolysaccharides] affects the expression of IL10 mRNA (PMID 11737050)
- [the compound co-treated with Lipopolysaccharides] affects the expression of IL10 protein (PMID 11737050)
- setanaxib inhibits the reaction [the compound results in decreased expression of IL10 protein] (PMID 34708887)
- [Vehicle Emissions results in increased abundance of the compound] which results in decreased secretion of IL10 protein (PMID 26588473)
- [Air Pollutants results in increased abundance of the compound analog] which results in increased expression of IL11 mRNA (PMID 38156290)
- [Air Pollutants results in increased abundance of the compound] which results in increased expression of IL11 mRNA (PMID 38156290)
- oxidized-L-alpha-1-palmitoyl-2-arachidonoyl-sn-glycero-3-phosphorylcholine promotes the reaction [the compound affects the expression of IL11 mRNA] (PMID 17655762)
- the compound promotes the reaction [oxidized-L-alpha-1-palmitoyl-2-arachidonoyl-sn-glycero-3-phosphorylcholine affects the expression of IL11 mRNA] (PMID 17655762)
- [Air Pollutants results in increased abundance of the compound] which results in decreased expression of IL11RA mRNA (PMID 38156290)
- NFE2L2 protein affects the reaction [the compound analog inhibits the reaction [Lipopolysaccharides results in increased expression of IL12B protein]] (PMID 16890772)
- the compound analog inhibits the reaction [FSL-1 lipoprotein, synthetic results in increased expression of IL12B protein] (PMID 16890772)
- the compound analog inhibits the reaction [Lipopolysaccharides results in increased expression of IL12B protein] (PMID 16890772)
- the compound analog inhibits the reaction [Poly I-C results in increased expression of IL12B protein] (PMID 16890772)
- the compound results in increased expression of and results in increased secretion of IL12B protein (PMID 28463086)
- [the compound co-treated with Amb a I protein, Ambrosia artemisiifolia] results in increased expression of IL13 mRNA (PMID 9036991)
- [the compound co-treated with IL13 protein] results in increased activity of IRAK1 protein (PMID 30169750)
- [the compound co-treated with IL13 protein] results in increased expression of TLR2 protein (PMID 30169750)
- ruxolitinib inhibits the reaction [the compound results in increased secretion of IL13 protein] (PMID 32725971)
- [Vehicle Emissions results in increased abundance of the compound] which results in decreased expression of IL13 mRNA (PMID 29716632)
- [Air Pollutants results in increased abundance of the compound analog] which results in increased expression of IL13RA2 mRNA (PMID 38156290)
- [Air Pollutants results in increased abundance of the compound] which results in decreased expression of IL13RA2 mRNA (PMID 37586242)
- [Air Pollutants results in increased abundance of the compound] which results in increased expression of IL13RA2 mRNA (PMID 38156290)
- [Air Pollutants results in increased abundance of the compound] which results in decreased expression of IL15 mRNA (PMID 37586242)
- [Air Pollutants results in increased abundance of the compound] which results in increased expression of IL15 mRNA (PMID 38156290)
- [Air Pollutants results in increased abundance of the compound analog] which results in increased expression of IL15RA mRNA (PMID 38156290)
- [Air Pollutants results in increased abundance of the compound] which results in increased expression of IL15RA mRNA (PMID 38156290)
- [Air Pollutants results in increased abundance of the compound] which results in increased expression of IL16 mRNA (PMID 37586242)
- [Vehicle Emissions results in increased abundance of the compound] which results in increased expression of IL17RC mRNA (PMID 36877189)
- 2-(1,3-benzodioxol-5-yl)-N-(5-methyl-4-(1-(2-methylbenzoyl)-2,3-dihydroindol-5-yl)-1,3-thiazol-2-yl)acetamide inhibits the reaction [peoniflorin inhibits the reaction [the compound results in increased expression of IL18 protein]] (PMID 38705442)
- [Air Pollutants results in increased abundance of the compound] which results in decreased expression of IL18 mRNA (PMID 38156290, 38698414, 38950846)
- N-(1,2,3,5,6,7-hexahydro-S-indacen-4-ylcarbamoyl)-4-(2-hydroxy-2-propanyl)-2-furansulfonamide inhibits the reaction [the compound results in increased expression of and results in increased cleavage of IL18 protein] (PMID 32996690)
- the compound results in increased expression of and results in increased cleavage of IL18 protein (PMID 32996690)
- peoniflorin inhibits the reaction [the compound results in increased expression of IL18 protein] (PMID 38705442)
- setanaxib inhibits the reaction [the compound results in increased expression of IL18 protein] (PMID 34708887)
- [Air Pollutants results in increased abundance of the compound] which results in increased expression of IL18R1 mRNA (PMID 38156290)
- 1,2-bis(2-aminophenoxy)ethane N,N,N',N'-tetraacetic acid acetoxymethyl ester inhibits the reaction [the compound results in increased expression of IL1A mRNA] (PMID 15613243)
- 2-(2-amino-3-methoxyphenyl)-4H-1-benzopyran-4-one inhibits the reaction [the compound results in increased expression of IL1A mRNA] (PMID 20464547)
- 4-(4-fluorophenyl)-2-(4-hydroxyphenyl)-5-(4-pyridyl)imidazole inhibits the reaction [the compound results in increased expression of IL1A mRNA] (PMID 20464547)
- 6-hydroxy-2,5,7,8-tetramethylchroman-2-carboxylic acid inhibits the reaction [the compound results in increased expression of IL1A mRNA] (PMID 15613243)
- [Air Pollutants results in increased abundance of the compound analog] which results in increased expression of IL1A mRNA (PMID 38156290)
- [Air Pollutants results in increased abundance of the compound] which results in increased expression of IL1A mRNA (PMID 38156290)
- carazolol promotes the reaction [[the compound co-treated with n-hexane] results in increased expression of IL1A mRNA] (PMID 30503853)
- Deferoxamine inhibits the reaction [the compound results in increased expression of IL1A mRNA] (PMID 21703343)
- [[Gasoline co-treated with 1-Butanol] results in increased abundance of [the compound co-treated with Polycyclic Aromatic Hydrocarbons]] which results in increased expression of IL1A mRNA (PMID 29432896)
- [[Gasoline co-treated with Ethanol] results in increased abundance of [the compound co-treated with Polycyclic Aromatic Hydrocarbons]] which results in increased expression of IL1A mRNA (PMID 29432896)
- [Gasoline results in increased abundance of [the compound co-treated with Polycyclic Aromatic Hydrocarbons]] which results in increased expression of IL1A mRNA (PMID 29432896)
- leupeptin inhibits the reaction [the compound results in increased secretion of IL1A protein] (PMID 21818627)
- N-acetylcysteine lysinate inhibits the reaction [the compound results in increased expression of IL1A mRNA] (PMID 15613243)
- [the compound co-treated with Methylene Chloride] results in increased expression of IL1A mRNA (PMID 30503853)
- [the compound co-treated with n-hexane] results in increased expression of IL1A mRNA (PMID 30503853)
- the compound results in increased expression of and results in increased secretion of IL1A protein (PMID 26507108)
- Polymyxin B inhibits the reaction [the compound results in increased expression of IL1A mRNA] (PMID 21703343)
- [Vehicle Emissions results in increased abundance of the compound] which results in increased expression of IL1A mRNA (PMID 29751765, 38156290)
- Verapamil inhibits the reaction [the compound results in increased expression of IL1A mRNA] (PMID 15613243)
- W 7 inhibits the reaction [the compound results in increased expression of IL1A mRNA] (PMID 15613243)
- 2-(1,3-benzodioxol-5-yl)-N-(5-methyl-4-(1-(2-methylbenzoyl)-2,3-dihydroindol-5-yl)-1,3-thiazol-2-yl)acetamide inhibits the reaction [peoniflorin inhibits the reaction [the compound results in increased expression of IL1B protein]] (PMID 38705442)
- 4-methyl-N1-(3-phenylpropyl)benzene-1,2-diamine inhibits the reaction [the compound results in increased secretion of IL1B protein] (PMID 32922182)
- Acetylcysteine inhibits the reaction [the compound results in increased expression of IL1B mRNA] (PMID 32687961)
- Acetylcysteine inhibits the reaction [the compound results in increased expression of IL1B protein] (PMID 22867088)
- Acetylcysteine inhibits the reaction [the compound results in increased secretion of IL1B protein] (PMID 32620109)
- Acetylcysteine inhibits the reaction [[Peanut Oil results in increased abundance of the compound] which results in increased expression of IL1B mRNA] (PMID 30878009)
- Acetylcysteine inhibits the reaction [[Peanut Oil results in increased abundance of the compound] which results in increased expression of IL1B protein] (PMID 30878009)
- Acetylcysteine promotes the reaction [the compound results in increased expression of IL1B mRNA] (PMID 21703343)
- Air Pollutants promotes the reaction [the compound results in increased expression of IL1B mRNA] (PMID 26179980)
- [Air Pollutants results in increased abundance of the compound analog] which results in increased expression of IL1B mRNA (PMID 38156290)
- [Air Pollutants results in increased abundance of the compound] which results in decreased expression of IL1B mRNA (PMID 26298100)
- [Air Pollutants results in increased abundance of the compound] which results in increased expression of IL1B mRNA (PMID 38156290, 38698414, 38729454)
- [Air Pollutants results in increased abundance of the compound] which results in increased expression of IL1B protein (PMID 35795853)
- [Air Pollutants results in increased abundance of the compound] which results in increased secretion of IL1B protein (PMID 38698414, 38729454, 39156153)
- Atorvastatin inhibits the reaction [the compound results in increased expression of IL1B mRNA] (PMID 19482827)
- Atorvastatin inhibits the reaction [the compound results in increased expression of IL1B protein] (PMID 19482827)
- Curcumin inhibits the reaction [[Air Pollutants results in increased abundance of the compound] which results in increased secretion of IL1B protein] (PMID 38698414)
- Deferoxamine inhibits the reaction [the compound results in increased expression of IL1B mRNA] (PMID 20801209)
- dieckol inhibits the reaction [the compound results in increased expression of IL1B protein] (PMID 33164846)
- Fluticasone inhibits the reaction [the compound results in increased expression of IL1B mRNA] (PMID 31822346)
- Fluticasone inhibits the reaction [the compound results in increased secretion of IL1B protein] (PMID 31822346)
- [[Gasoline co-treated with 1-Butanol] results in increased abundance of [the compound co-treated with Polycyclic Aromatic Hydrocarbons]] which results in increased expression of IL1B mRNA (PMID 29432896)
- [[Gasoline co-treated with Ethanol] results in increased abundance of [the compound co-treated with Polycyclic Aromatic Hydrocarbons]] which results in increased expression of IL1B mRNA (PMID 29432896)
- [[Gasoline co-treated with isobutyl alcohol] results in increased abundance of [the compound co-treated with Polycyclic Aromatic Hydrocarbons]] which results in increased expression of IL1B mRNA (PMID 29432896)
- [Gasoline results in increased abundance of [the compound co-treated with Polycyclic Aromatic Hydrocarbons]] which results in increased expression of IL1B mRNA (PMID 29432896)
- Glucose promotes the reaction [the compound results in increased expression of IL1B mRNA] (PMID 26179980)
- Glyburide inhibits the reaction [[Air Pollutants results in increased abundance of the compound] which results in increased secretion of IL1B protein] (PMID 38698414)
- [Lipopolysaccharides co-treated with the compound] results in decreased expression of IL1B protein (PMID 22345648)
- [MIR149 mRNA affects the susceptibility to [Air Pollutants results in increased abundance of the compound]] which results in decreased expression of IL1B mRNA (PMID 34331613)
- [MIR149 mRNA affects the susceptibility to [Air Pollutants results in increased abundance of the compound]] which results in decreased expression of IL1B protein (PMID 34331613)
- MIR6515 mRNA inhibits the reaction [the compound results in increased expression of IL1B mRNA] (PMID 35798096)
- MK 2206 inhibits the reaction [the compound results in increased expression of IL1B mRNA] (PMID 31018152, 32687961)
- MK 2206 inhibits the reaction [the compound results in increased secretion of IL1B protein] (PMID 31018152)
- N-(1,2,3,5,6,7-hexahydro-S-indacen-4-ylcarbamoyl)-4-(2-hydroxy-2-propanyl)-2-furansulfonamide inhibits the reaction [the compound results in increased cleavage of IL1B protein] (PMID 33159583)
- N-(1,2,3,5,6,7-hexahydro-S-indacen-4-ylcarbamoyl)-4-(2-hydroxy-2-propanyl)-2-furansulfonamide inhibits the reaction [the compound results in increased expression of and results in increased cleavage of IL1B protein] (PMID 32996690)
- necrostatin-1 inhibits the reaction [the compound results in increased expression of IL1B mRNA] (PMID 35247514)
- necrostatin-1 inhibits the reaction [the compound results in increased secretion of IL1B protein] (PMID 35247514)
- NOTCH1 protein affects the reaction [the compound results in increased cleavage of IL1B protein] (PMID 33159583)
- NSC 23766 inhibits the reaction [the compound results in increased expression of IL1B mRNA] (PMID 31018152)
- NSC 23766 inhibits the reaction [the compound results in increased secretion of IL1B protein] (PMID 31018152)
- [the compound co-treated with n-hexane] results in increased expression of IL1B mRNA (PMID 30503853)
- the compound promotes the reaction [Lipopolysaccharides results in increased expression of IL1B protein] (PMID 11737050)
- the compound results in increased expression of and results in increased cleavage of IL1B protein (PMID 32996690)
- the compound results in increased expression of and results in increased secretion of IL1B protein (PMID 27995036, 33964422)
- [Peanut Oil results in increased abundance of the compound] which results in increased expression of IL1B mRNA (PMID 30878009)
- [Peanut Oil results in increased abundance of the compound] which results in increased expression of IL1B protein (PMID 30878009)
- peoniflorin inhibits the reaction [the compound results in increased expression of IL1B protein] (PMID 38705442)
- Polydeoxyribonucleotides inhibits the reaction [the compound results in increased secretion of IL1B protein] (PMID 32985769)
- Polymyxin B inhibits the reaction [the compound results in increased secretion of IL1B protein] (PMID 18406506)
- RAC1 protein affects the reaction [the compound results in increased expression of IL1B mRNA] (PMID 31018152)
- RAC1 protein affects the reaction [the compound results in increased secretion of IL1B protein] (PMID 31018152)
- Resveratrol inhibits the reaction [the compound results in increased secretion of IL1B protein] (PMID 29781141)
- ruxolitinib inhibits the reaction [the compound results in increased secretion of IL1B protein] (PMID 32725971)
- salvianolic acid B inhibits the reaction [[Air Pollutants results in increased abundance of the compound] which results in increased expression of IL1B protein] (PMID 35795853)
- setanaxib inhibits the reaction [the compound results in increased expression of IL1B protein] (PMID 34708887)
- ST2825 inhibits the reaction [[Air Pollutants results in increased abundance of the compound] which results in increased expression of IL1B protein] (PMID 35795853)
- sulforaphane inhibits the reaction [[Tobacco Smoke Pollution co-treated with the compound] results in increased expression of IL1B mRNA] (PMID 32387680)
- sulforaphane metabolite inhibits the reaction [[Tobacco Smoke Pollution co-treated with the compound] results in increased expression of IL1B mRNA] (PMID 32387680)
- [TAB2 mRNA affects the susceptibility to [Air Pollutants results in increased abundance of the compound]] which results in increased expression of IL1B mRNA (PMID 34331613)
- [TAB2 mRNA affects the susceptibility to [Air Pollutants results in increased abundance of the compound]] which results in increased expression of IL1B protein (PMID 34331613)
- TLR3 protein affects the reaction [the compound results in increased expression of IL1B mRNA] (PMID 35247710)
- TNF protein inhibits the reaction [Fluticasone inhibits the reaction [the compound results in increased secretion of IL1B protein]] (PMID 31822346)
- [Tobacco Smoke Pollution co-treated with the compound] results in increased expression of IL1B mRNA (PMID 32387680)
- [Vehicle Emissions results in increased abundance of the compound] which results in increased expression of and results in increased secretion of IL1B protein (PMID 30010986)
- [Vehicle Emissions results in increased abundance of the compound] which results in increased expression of IL1B mRNA (PMID 26039251, 30010986)
- IL1F10 gene SNP results in increased susceptibility to [Air Pollutants results in increased abundance of the compound] (PMID 31846791)
- [Air Pollutants results in increased abundance of the compound analog] which results in increased expression of IL1RL1 mRNA (PMID 38156290)
- [Air Pollutants results in increased abundance of the compound] which results in increased expression of IL1RL1 mRNA (PMID 38156290)
- [Air Pollutants results in increased abundance of the compound analog] which results in increased expression of IL1RN mRNA (PMID 38156290)
- [Air Pollutants results in increased abundance of the compound] which results in increased expression of IL1RN mRNA (PMID 38156290)
- IL1RN gene SNP results in increased susceptibility to [Air Pollutants results in increased abundance of the compound] (PMID 31846791)
- [Vehicle Emissions results in increased abundance of the compound] which results in decreased expression of IL1RN mRNA (PMID 36877189)
- [Vehicle Emissions results in increased abundance of the compound] which results in increased expression of IL1RN mRNA (PMID 38156290)
- [Air Pollutants results in increased abundance of the compound analog] which results in decreased expression of IL20RB mRNA (PMID 38156290)
- [Air Pollutants results in increased abundance of the compound] which results in decreased expression of IL20RB mRNA (PMID 38156290)
- 3',4'-dimethoxyflavone inhibits the reaction [the compound results in increased expression of and results in increased secretion of IL24 protein] (PMID 28351761)
- 3',4'-dimethoxyflavone inhibits the reaction [the compound results in increased expression of IL24 mRNA] (PMID 28351761)
- [Air Pollutants results in increased abundance of the compound analog] which results in increased expression of IL24 mRNA (PMID 38156290)
- [Air Pollutants results in increased abundance of the compound] which results in increased expression of IL24 mRNA (PMID 38156290)
- [[Gasoline co-treated with 1-Butanol] results in increased abundance of [the compound co-treated with Polycyclic Aromatic Hydrocarbons]] which results in increased expression of IL24 mRNA (PMID 29432896)
- [[Gasoline co-treated with Ethanol] results in increased abundance of [the compound co-treated with Polycyclic Aromatic Hydrocarbons]] which results in increased expression of IL24 mRNA (PMID 29432896)
- [[Gasoline co-treated with isobutyl alcohol] results in increased abundance of [the compound co-treated with Polycyclic Aromatic Hydrocarbons]] which results in increased expression of IL24 mRNA (PMID 29432896)
- [Gasoline results in increased abundance of [the compound co-treated with Polycyclic Aromatic Hydrocarbons]] which results in increased expression of IL24 mRNA (PMID 29432896)
- Lovastatin inhibits the reaction [the compound results in increased expression of and results in increased secretion of IL24 protein] (PMID 39029221)
- Lovastatin inhibits the reaction [the compound results in increased expression of IL24 mRNA] (PMID 39029221)
- the compound results in increased expression of and results in increased secretion of IL24 protein (PMID 28351761, 39029221)
- chelex inhibits the reaction [the compound results in increased secretion of IL25 protein] (PMID 39189708)
- Deferoxamine inhibits the reaction [the compound results in increased secretion of IL25 protein] (PMID 39189708)
- [Air Pollutants results in increased abundance of the compound analog] which results in increased expression of IL27RA mRNA (PMID 38156290)
- [Air Pollutants results in increased abundance of the compound] which results in increased expression of IL2RG mRNA (PMID 37586242)
- [Air Pollutants results in increased abundance of the compound] which results in increased expression of IL32 mRNA (PMID 37586242)
- [Vehicle Emissions results in increased abundance of the compound] which results in increased expression of IL32 mRNA (PMID 36877189)
- 2-methyl-2H-pyrazole-3-carboxylic acid (2-methyl-4-o-tolylazophenyl)amide inhibits the reaction [[[Air Pollutants results in increased abundance of the compound] which results in increased abundance of Polycyclic Aromatic Hydrocarbons] which results in increased expression of IL33 mRNA] (PMID 35527008)
- 2-methyl-2H-pyrazole-3-carboxylic acid (2-methyl-4-o-tolylazophenyl)amide inhibits the reaction [[[Air Pollutants results in increased abundance of the compound] which results in increased abundance of Polycyclic Aromatic Hydrocarbons] which results in increased expression of IL33 protein] (PMID 35527008)
- [[Air Pollutants results in increased abundance of the compound] results in increased abundance of [Polycyclic Aromatic Hydrocarbons co-treated with Endotoxins]] which results in increased expression of IL33 mRNA (PMID 35527008)
- ethyl 6-(N-(2-chloro-4-fluorophenyl)sulfamoyl)cyclohex-1-ene-1-carboxylate inhibits the reaction [[[Air Pollutants results in increased abundance of the compound] which results in increased abundance of Polycyclic Aromatic Hydrocarbons] which results in increased expression of IL33 mRNA] (PMID 35527008)
- ethyl 6-(N-(2-chloro-4-fluorophenyl)sulfamoyl)cyclohex-1-ene-1-carboxylate inhibits the reaction [[[Air Pollutants results in increased abundance of the compound] which results in increased abundance of Polycyclic Aromatic Hydrocarbons] which results in increased expression of IL33 protein] (PMID 35527008)
- [Air Pollutants results in increased abundance of the compound] which results in increased expression of IL34 mRNA (PMID 37586242)
- [Air Pollutants results in increased abundance of the compound] which results in increased expression of IL36A mRNA (PMID 37586242)
- [Vehicle Emissions results in increased abundance of the compound] which affects the expression of IL36G mRNA (PMID 36877189)
- [Air Pollutants results in increased abundance of the compound] which affects the methylation of IL4 gene (PMID 33603036)

Compound: Particulate Matter (MeSH D052638)
